left-right determination factor
KEGG ortholog K04668
Symbol: LEFTY

Pathways
- TGF-beta signaling pathway (map04350)
- Signaling pathways regulating pluripotency of stem cells (map04550)

Functional classification
- KEGG Orthology (KO) > Brite Hierarchies > Protein families: signaling and cellular processes > Cytokines and neuropeptides
- Cytokines and neuropeptides > Cytokines > Transforming growth factors (RSTK binding)

Genes in model organisms
- Homo sapiens (human): LEFTY1, LEFTY2
- Mus musculus (house mouse): Lefty1, Lefty2
- Rattus norvegicus (rat): Lefty2, Lefty1
- Danio rerio (zebrafish): lft1, lft2

References
- Meno C et al. Left-right asymmetric expression of the TGF beta-family member lefty in mouse embryos. Nature 381:151-5 (1996) PMID:8610011
